Data on one enzyme class from the literature (BRENDA) (part 12 of 30)
Reaction: [a protein]-serine/threonine phosphate + H2O = [a protein]-serine/threonine + phosphate

Inhibitors (-) (continued):
- cyclosporin A; Hymenolepis diminuta, Hymenolepis microstoma, Homo sapiens, Bos taurus [Roberts 1997, Tumlin 2009, Nagane 2010, Zhang 2013, Peti 2015]
- cyclosporin A (a specific calcineurin inhibitor, time course of inhibition in vivo, overview); Mus musculus [Luo 2008]
- cyclosporin A (a specific pharmacological inhibitor of calcineurin. Cyclosporin A modulates cell shape and actin organization of melanoma cells); Homo sapiens [Juhasz 2009]
- cyclosporin A (an immunosuppressive drug. 25% inhibition in keratinocytes at 831 nM, 49% in melanocytes); Homo sapiens [Smit 2008]
- cyclosporin A (calcineurin is the principal target of the immunosuppressive drugs, cyclosporin A and FK506/Tacrolimus, the binding of which physically prevents the recruitment of macromolecular substrates to the active site); Homo sapiens [Hoffman 2017]
- cyclosporin A (in vivo inhibition in cell culture, 40% inhibition at 0.002 mM in vitro); Gallus gallus [Matta 2008]
- cyclosporin A (inhibition of phosphatase PfPP2B); Plasmodium falciparum [Dobson 1999]
- cyclosporin A (specific inhibitor of calcineurin); Homo sapiens, Rattus norvegicus [Yi 2008]
- cyclosporin A (the calcineurin inhibitor can block T-cell activation and is used as immunosuppressiv drug to prevent graft-versus-host reactions and autoimmune diseases); Homo sapiens [Erdmann 2010]
- cyclosporin A-cyclophilin complex; Rattus norvegicus [Haddy 1994]
- cypermethrin; Oryctolagus cuniculus [Hall 2006]
- D,L-Polylysine; Sus scrofa [Schlender 1985]
- D-glucose 6-phosphate; Zea mays [Dong 2001]
- DARPP-32; Homo sapiens [Peti 2013]
- deltamethrin (a calcineurin inhibitor); Rattus norvegicus [Hayashi 2009]
- dephospho-CoA; Bos taurus [Damuni 1987a]
- di-mu-chloro(bis[1-[(morpholin-4-yl-kappaN)methyl]naphthalen-2-olato-kappaO])dicopper; Homo sapiens [Rogers 2006]
- di-mu-chloro(bis[1-[(piperidin-1-yl-kappaN)methyl]naphthalen-2-olato kappaO])dicopper; Homo sapiens [Rogers 2006]
- Diamide; Arabidopsis thaliana [Andreeva 2001a]
- diethyldicarbonate; Rattus norvegicus [Oh 1997]
- diethyldicarbonate (0.5%. No inhibition at 0.05% and 0.1%); Pyrodictium abyssi [Mai 1998]
- diethylpyrocarbonate; Haloferax volcanii [Oxenrider 1993]
- dinophysistoxin-2; Homo sapiens [Rubiolo 2012]
- diphosphate; Meleagris gallopavo, Bos taurus, Rattus norvegicus, Physcomitrium patens [Pato 1985, Reed 1987, Damuni 1987a, Haddy 1994, Takezawa 2003]
- diphosphate (10 mM, 93% inhibition); Saccharolobus solfataricus [Kennelly 1993]
- diphosphate (10 mM, complete inhibition); Haloferax volcanii [Oxenrider 1993]
- diphosphate (IC50: 0.07 mM); Arabidopsis thaliana [Stubbs 2001]
- dithiothreitol (phosphatase activity is decreased by 5 mM); Rattus norvegicus [Foley 2007]
- docetaxel (docetaxel induces the decrease in the activity of protein phosphatase 1); Homo sapiens [Sahin 2008]
- Drosophila melanogaster protein phosphatase inhibitor-2 (IC50: 0.5-1 nM); Drosophila melanogaster [Szoor 2001]
- DSCR1 (a calcineurin inhibitor, encoded by gene Dscr1 on chromosome 21, is elevated in Down syndrome individuals. Increased dosage of Dyrk1A, appears to act in concert with Dscr1 to suppress tumor angiogenesis by further attenuating VEGF-calcineurin-NFAT signalling in endothelial cells, mechanism, overview. DSCR1-dependent inhibition of the VEGF-calcineurin-NFAT pathway in endothelial cells as a key component of the reduced cancer incidence in Down syndrome individuals); Homo sapiens [Baek 2009]
- DSCR1 (a calcineurin inhibitor, encoded by gene Dscr1 on chromosome 21, is elevated in Down syndrome model mice); Mus musculus [Baek 2009]
- EDTA; Triticum aestivum, Lambdavirus lambda, Synechocystis sp., Salmonella enterica, Pyrodictium abyssi [Sun 1989, Barik 1993, Li 2005, Lai 2005, Mai 1998]
- EDTA (0.1 mM decreases specific and total activities by about 40%); Saccharomyces boulardii (nom. inval.) [Buts 2006]
- EDTA (0.1 mM, complete inactivation); Pseudomonas aeruginosa [Shankar 1995]
- EDTA (10 mM, 93% inhibition); Saccharolobus solfataricus [Kennelly 1993]
- EDTA (14 mM, 30°C, pH 7.5, 23% remaining activity with glycogen synthase D as substrate and 35% with phosphorylase a); Bos taurus [Nakai 1974]
- EDTA (62% inhibition at 2 mM); Escherichia coli [Rajagopalan 2018]
- EDTA (above 5 mM); Glycine max [Lin 1980]
- EDTA (isozyme PP1 has low activity after depletion of Mn2+ with EDTA); Homo sapiens [Xie 2009]
- EDTA (type PP2C phosphatase); Pseudomonas aeruginosa [Mukhopadhyay 1999]
- EGTA; Triticum aestivum, Homo sapiens [Sun 1989, Smit 2008]
- EGTA (14 mM, 30°C, pH 7.5, 55% remaining activity with glycogen synthase D as substrate and 83% with phosphorylase a); Bos taurus [Nakai 1974]
- EGTA (moderate inhibition); Homo sapiens [Cheng 2001]
- EGTA (reduces the Ca2+ level and thereby inhibits Ca2+-dependent calcineurin); Gallus gallus [Matta 2008]
- endophilin B1t; Mus musculus [Hrabchak 2007]
- endothall; Neurospora crassa, Mus musculus [Szöör 1995, Taira 2013]
- endothall (IC50: 0.21 mM); Saccharomyces cerevisiae [Zabrocki 2002]
- endothall (specific inhibitor of isozyme PP2A); Homo sapiens, Rattus norvegicus [Yi 2008]
- F-; Pisum sativum, Rattus norvegicus, Cavia porcellus, Bos taurus, Triticum aestivum, Oryctolagus cuniculus, Amylomyces rouxii, Glycine max, Lambdavirus lambda, Neurospora crassa [Miernyk 1987, Hegardt 1986, Mieskes 1986, Reed 1987, Damuni 1987a, Sun 1989, Polya 1988, Waelkens 1987a, Seigelchifer 1984, Lin 1980, Barik 1993, Szöör 1995]
- F- (phosphatase SMP-II); Meleagris gallopavo [Pato 1985]
- Fe2+; Oryctolagus cuniculus, Lambdavirus lambda, Pyrodictium abyssi [Ballou 1986, Zhou 1993, Mai 1998]
- Fe2+ (1 mM: 7% of enzyme activity); Saccharomyces cerevisiae [Zabrocki 2002]
- Fe2+ (Mn2+-stimulated form); Oryctolagus cuniculus [Kramer 1987]
- Fe3+ (1 mM: 2% of enzyme activity); Saccharomyces cerevisiae [Zabrocki 2002]
- FK506; Bos taurus, Homo sapiens [Zhang 2013]
- FK506 (a calcineurin inhibitor); Rattus norvegicus [Hayashi 2009]
- FK506 (a specific calcineurin inhibitor, time course of inhibition in vivo, overview); Mus musculus [Luo 2008]
- FK506 (selective PPP3 inhibitor); Homo sapiens [Wang 2008a]
- FK506 (the calcineurin inhibitor can block T-cell activation and is used as immunosuppressive drug to prevent graft-versus-host reactions and autoimmune diseases); Homo sapiens [Erdmann 2010]
- FK506-FK506-binding protein; Rattus norvegicus [Haddy 1994]
- fostriecin; Homo sapiens, Oryctolagus cuniculus, Mus musculus, Bos taurus [Douglas 2001, Hall 2006, Kray 2005, Rubiolo 2012, Zhang 2013, Haeseleer 2013]
- fostriecin (IC50: 0.022 mM); Arabidopsis thaliana [Stubbs 2001]
- fostriecin (antitumor agent from Streptomyces pulveraceus ssp. fostreus, strong inhibition of PP4); Homo sapiens [Cohen 2005]
- fostriecin (inhibits PP2A and PP4); Mus musculus [Gallego 2005]
- fostriecin (inhibits PP2A at 3.2 nM); Xenopus laevis [Terry 2006]
- fostriecin (inhibits at 400-1000 nM); Sus scrofa [Rivera 2007]
- fostriecin (inhibits isozymes PP2A and PP4); Homo sapiens [Gallego 2005]
- fostriecin (more selective inhibitor of PP2A); Homo sapiens [Kasa 2013]
- fostriecin (potent specific inhibition of PP2A); Rattus norvegicus [Zhang 2005a]
- FR225659 (synthesizes by Helicomyces sp. strain 19353, inhibits PP1 and PP2A, inhibition of gluconeogenese in vivo in hepatocytes); Rattus norvegicus [Hatori 2004]
- FR253761 (synthetic derivative of FR225659, inhibits PP1 and PP2A, inhibition of gluconeogenese in vivo in hepatocytes); Rattus norvegicus [Hatori 2004]
- FR259383 (synthetic derivative of FR225659, inhibits PP1 and PP2A, inhibition of gluconeogenese in vivo in hepatocytes); Rattus norvegicus [Hatori 2004]
- gelatin (1 mg/ml, 30°C, pH 7.5, 92% remaining activity with histone as substrate, and 31% withe phosphorylase a, in presence of 10 mg/ml 10% remaining activity with phohsphorylase a); Bos taurus [Nakai 1974]
- ginsenoside Rg1 (from Panax ginseng roots, Rg1 alleviates left ventricular hypertrophy induced by abdominal aorta coarctation, and the protection appears to be due, at least in part, to its inhibitory effects on calcineurin and MAP kinase signaling pathways, overview); Rattus norvegicus [Deng 2009b]
- glutamate (inhibitor of isozyme PP2A); Homo sapiens, Rattus norvegicus [Yi 2008]
- glutathione disulfide; Oryctolagus cuniculus [Lee 1985]
- GTP; Busycotypus canaliculatus [Brooks 1996]
- guanabenz (a small molecule drug that specifically inhibits translation by blocking the activity of elongation factor 2alpha (eIF2alpha) phosphatases, specifically CreP:PP1 and GADD34:PP1); Homo sapiens [Peti 2015]
- guanosine 5'-(beta,gamma-imido)triphosphate; Bos taurus [Damuni 1987a]
- H2O2; Arabidopsis thaliana [Andreeva 2001a]
- heparin; Bos taurus [Reed 1987]
- Hg2+; Lambdavirus lambda [Zhou 1993]
- histone (competitive when glycogen synthase D is the substrate, increases the Km-value for glycogen synthase D 4fold, but shows mixed type inhibition when phosphorylase a acts as substrate with an 1.4fold increase of Km); Bos taurus [Nakai 1974]
- histone H1; Oryctolagus cuniculus [Kramer 1987]
- human Inhibitor-3 (possesses a putative protein phosphatase-1 binding motif, 39KKVEW43. A second interaction site, whose deletion leads to loss of inhibitory potency, is identified between residues 65-77); Homo sapiens [Fortwendel 2009]
- I-1 (the regulatory subunit I-1 (PPP1R1A) is a selective and potent enzyme PP1 inhibitor that facilitates crosstalk between different protein phosphatases and kinases. Protein kinase A-dependent phosphorylation of Thr35 activates I-1. As such, PKA-dependent I-1 activation and subsequent PP1 inhibition form a positive feedback loop amplifying the phosphorylation of several substrates during beta-adrenoceptor (beta-AR) stimulation. Dephosphorylation of I-1 Thr35 is mediated by enzymes PP2A and calcineurin, thereby creating additional crosstalk between different phosphatases); Homo sapiens [Heijman 2017]
- I-1 protein; Rattus norvegicus [El-Armouche 2006]
- I-2 (inhibitor-2, an inhibitory regulator from rabbit skeletal muscle. I-2 is a much less potent inhibitor against PPZ1FL, which includes the about 160-amino-acid N-terminal IDP domain, as compared to the catalytic domain. The N-terminal domain likely masks one or more binding sites for I-2 but not the active site, as the PPZ1FL protein is fully susceptible to microcystin-LR inhibition and prevents PPZ1 inhibition by this protein inhibitor); Candida albicans [Chen 2016b]
- I-2 protein (PP1-specific inhibitor); Mus musculus [Traweger 2008]
- Inhibitor protein (MW 33000-36000, heat and acid stable, specific for BCKDH phosphatase); Bos taurus [Reed 1987]
- Inhibitor-1 (inhibitor of isozyme PP1); Homo sapiens [Wang 2008c]
- Inhibitor-2; Rattus norvegicus, Homo sapiens, Arabidopsis thaliana [Hurley 2007, Peti 2013, Uhrig 2013]
- Inhibitor-2 (inhibitor of isozyme PP1); Homo sapiens [Wang 2008c]
- Inhibitor-2 (inhibits at 100-500 nM); Sus scrofa [Rivera 2007]
- Inhibitor-2 (marginally inhibited by 200 nM); Tulipa gesneriana [Azad 2006]
- isobutyryl-CoA; Bos taurus [Reed 1987, Damuni 1987a]
- isovaleryl-CoA; Bos taurus [Reed 1987, Damuni 1987a]
- L-malate; Zea mays [Dong 2001]
- mesalazine (1 mg/ml efficiently inhibits PP2A); Homo sapiens [Bos 2006]
- MgCl2 (14 mM, 30°C, pH 7.5, with phosphorylase a as substrate, 60% remaining activity); Bos taurus [Nakai 1974]
- microcystin; Dictyostelium discoideum, Homo sapiens, Rattus norvegicus, Oryctolagus cuniculus [Andrioli 2003, Douglas 2001, Kloeker 2003, Cohen 2004, Hall 2006, Ricotta 2008, Peti 2013, Sents 2013, Peti 2015]
- microcystin (PP-1); Homo sapiens [Hallaway 2000]
- microcystin (inhibits PP1, PP4, PP5, and PP2A); Mus musculus [Gallego 2005]
- microcystin (inhibits by binding tightly to the phosphatase catalytic domain of PP5); Trypanosoma brucei [Jones 2008]
- microcystin (inhibits isozymes PP1, PP4, PP5, and PP2A); Homo sapiens [Gallego 2005]
- microcystin (potent inhibitor); Mus musculus [Shmueli 2006]
- microcystin-LR; Neurospora crassa, Methanosarcina thermophila, Zea mays, Bos taurus, Homo sapiens [Szöör 1995, Solow 1997, Dong 2001, Zhang 2013]
- microcystin-LR (IC50: 0.01 nM); Arabidopsis thaliana [Stubbs 2001]
- microcystin-LR (i.e. MC, the marine toxin microcystin-LR is a potent cyclic peptide inhibitor of PP1, it binds the active site of PPZ1cat, binding structure analysis, overview. The bulk of the MC binds the PPZ1cat hydrophobic binding pocket, while the remainder covers and, as a consequence, blocks the active site); Candida albicans [Chen 2016b]
- microcystin-LR (inhibition of phosphatase PP3); Bos taurus [Honkanen 1991]
- microcystin-LR (inhibitor of isozymes PP1 and PP2A); Homo sapiens [Wang 2008c]
- microcystin-LR (specific PP2A inhibitor); Homo sapiens [Cho 2007]
- microcystin-RR; Rattus norvegicus [Sayed 1997]
- microsystin-LR; Homo sapiens [Rubiolo 2012]
- MnCl2 (14 mM, 30°C, pH 7.5, with phosphorylase a as substrate, 51% remaining activity); Bos taurus [Nakai 1974]
- molybdate (1 mM, 70% inhibition); Haloferax volcanii [Oxenrider 1993]
- myosin light chain hydroxy peptide (competitive inhibition); Bos taurus [Price 2000]
- N-ethylmaleimide; Oryctolagus cuniculus [Ballou 1986]
- N-methyl-N'-phenanthren-9-ylimidodicarbonimidic diamide; Homo sapiens [Rogers 2006]
- Na2HPO4 (14 mM, 30°C, pH 7.5, no activity with glycogen synthase D as substrate, remaining activity 79% with histone as substrate, and 64% with phosphorylase a as substrate); Bos taurus [Nakai 1974]
- Na2P2O7 (14 mM, 30°C, pH 7.5, remaining activity 6% with glycogen synthase D as substrate, 15% with histone as substrate, and 8% with phosphorylase a as substrate); Bos taurus [Nakai 1974]
- Na2SO4 (14 mM, 30°C, pH 7.5, remaining activity 53% with glycogen synthase D as substrate and 32% with phosphorylase a as substrate); Bos taurus [Nakai 1974]
- Na4P2O7; Glycine max [Lin 1980]
- NaCl (14 mM, 30°C, pH 7.5, with phosphorylase a as substrate, 83% remaining activity); Bos taurus [Nakai 1974]
- NADPH; Rattus norvegicus [Hegardt 1986]
- NaF; Pyrodictium abyssi [Mai 1998]
- NaF (14 mM, 30°C, pH 7.5, remaining activity 31% with glycogen synthase D as substrate, 67% with histone as substrate, and 37% with phosphorylase a as substrate); Bos taurus [Nakai 1974]
- NaF (50 mM, 47% inhibition); Haloferax volcanii [Oxenrider 1993]
- NaF (50 mM, 78% inhibition); Saccharolobus solfataricus [Kennelly 1993]
- NaF (IC50: 2.1 mM); Arabidopsis thaliana [Stubbs 2001]
- NaF (moderate inhibition; strong inhibition); Homo sapiens [Cheng 2001]
- NaF (specific inhibition of activity for the RRApTVA substrate by 50 mM); chicken anemia virus, TTV-like mini virus [Peters 2002]
- NaF (type PP2C phosphatase); Pseudomonas aeruginosa [Mukhopadhyay 1999]
- NaH2PO4; Glycine max [Lin 1980]
- NaHCO3 (14 mM, 30°C, pH 7.5, remaining activity 49% with glycogen synthase D as substrate, 79% with histone as substrate, and 64% with phosphorylase a as substrate); Bos taurus [Nakai 1974]
- NaNO3 (14 mM, 30°C, pH 7.5, remaining activity 70% with glycogen synthase D as substrate, 83% with histone as substrate, and 78% with phosphorylase a as substrate); Bos taurus [Nakai 1974]
- neurabin I; Mus musculus [Hrabchak 2007]
- neurabin-I (IC50 for the wild-type catalytic subunit PP1alpha is 1.75 nM); Homo sapiens [Gibbons 2005]
- Ni2+; Arabidopsis thaliana, Homo sapiens [Kutuzov 1998, Swiatek 2000]

Enzyme: EC 3.1.3.16: protein-serine/threonine phosphatase.

References:
[Miernyk 1987] Miernyk, J.A.; Randall, D.D. Some properties of pea mitochondrial phospho-pyruvate dehydrogenase-phosphatase (1987), Plant Physiol., 83, 311-315.
[Ballou 1986] Ballou, L.M.; Fischer, E.H. Phosphoprotein phosphatases (1986), The Enzymes, 3rd Ed. (Boyer, P. D. , ed.), 17, 311-361.
[Lee 1985] Lee, E.Y.C.; Bai, G.; Deguzman, A.; Ganapathi, M.K.; Nemani, R.; Zheng, S.Y. Purification and properties of rabbit skeletal muscle protein phosphatases (1985), Adv. Protein Phosphatases, 1, 123-133.
[Schlender 1985] Schlender, K.K.; Wilson, S.E.; Thysseril, T.J.; Mellgren, R.L. Characterization of polycation-stimulated phosphoprotein phosphatase (1985), Adv. Protein Phosphatases, 1, 311-326.
[Pato 1985] Pato, M.D. Properties of the smooth muscle phosphatase from turkey gizzard (1985), Adv. Protein Phosphatases, 1, 367-382.
[Hegardt 1986] Hegardt, F.G. Regulation of rat liver HMG-CoA reductase by reductase kinase and the cytosolic and microsomal protein phosphatases (1986), Adv. Protein Phosphatases, 3, 1-30.
[Mieskes 1986] Mieskes, G.; Thiel, G.; S๖ling, H.D. Protein phosphatases of the guinea pig parotid gland (1986), Adv. Protein Phosphatases, 3, 383-404.
[Reed 1987] Reed, L.J.; Damuni, Z. Mitochondrial protein phosphatases (1987), Adv. Protein Phosphatases, 4, 59-76.
[Damuni 1987a] Damuni, Z.; Reed, L.J. Purification and characterization of a divalent cation-independent, spermine-stimulated protein phosphatase from bovine kidney mitochondria (1987), J. Biol. Chem., 262, 5133-5138.
[Kramer 1987] Kramer, G.; Chen, S.C.; Wollny, E.; Hardesty, B. Characterization of a high molecular weight phosphatase from rabbit reticulocytes (1987), Adv. Protein Phosphatases, 4, 269-292.
[Sun 1989] Sun, G.; Bailey, D.; Jones, M.W.; Markwell, J. Chloroplast thylakoid protein phosphatase is a membrane surface-associated activity (1989), Plant Physiol., 89, 238-243.
[Polya 1988] Polya, G.M.; Haritou, M. Purification and characterization of two wheat-embryo protein phosphatases (1988), Biochem. J., 251, 357-363.
[Waelkens 1987a] Waelkens, E.; Goris, P.A.; Merlevede, W. The polycation-stimulated protein phosphatases: regulation and specificity (1987), Adv. Enzyme Regul., 26, 241-270.
[Seigelchifer 1984] Seigelchifer, M.A.; Passeron, S. The separation and properties of two phosphoprotein phosphatases from the dimorphic fungus Mucor rouxii (1984), Arch. Biochem. Biophys., 229, 403-413.
[Lin 1980] Lin, P.P.C Phosphoprotein phosphatase of soybean hypocotyls. Purification, properties, and substrate specificities (1980), Plant Physiol., 66, 368-374.
[Honkanen 1991] Honkanen, R.E.; Zwiller, J.; Daily, S.L.; Khatra, B.S.; Dukelow, M.; Boynton, A.L. Identification, purification, and characterization of a novel serine/threonine protein phosphatase from bovine brain (1991), J. Biol. Chem., 266, 6614-6619.
[Zhou 1993] Zhou, S.; Clemens, J.C.; Hakes, D.J.; Barford, D.; Dixon, J.E. Expression, purification, crystallization, and biochemical characterization of a recombinant protein phosphatase (1993), J. Biol. Chem., 268, 17754-17761.
[Barik 1993] Barik, S. Expression and biochemical properties of a protein serine/threonine phosphatase encoded by bacteriophage lambda (1993), Proc. Natl. Acad. Sci. USA, 90, 10633-10637.
[Haddy 1994] Haddy, A.; Rusnak, F. Overexpression and characterization of a recombinant form of rat calcineurin A (1994), Biochem. Biophys. Res. Commun., 200, 1221-1229.
[Szöör 1995] Szöör, B.; Feher, Z.; Bako, E.; Erdödi, F.; Szabo, G.; Gergely, P.; Dombradi, V. Isolation and characterization of the catalytic subunit of protein phosphatase 2A from Neurospora crassa (1995), Comp. Biochem. Physiol. B, 112, 515-522.
[Brooks 1996] Brooks, S.P.J.; Storey, K.B. Purification and characterization of a protein phosphatase that dephosphorylates pyruvate kinase in an anoxia tolerant animal (1996), Biochem. Mol. Biol. Int., 38, 1223-1234.
[Roberts 1997] Roberts, H.C.; Sternberg, J.M.; Chappell, L.H. Characterization of calcineurin from Hymenolepis microstoma and H. diminuta and its interaction with cyclosporin A (1997), Parasitology, 114, 279-283.
[Oh 1997] Oh, J.S.; Hwang, I.S.; Choi, M.U. Purification and characterization of protein phosphatase 2C from rat liver (1997), J. Biochem. Mol. Biol., 30, 222-228.
[Sayed 1997] Sayed, S.B.; Whitehouse, B.J.; Jones, P.M. Phosphoserine/threonine phosphatases in the rat adrenal cortex: a role in the control of steroidogenesis? (1997), J. Endocrinol., 154, 449-458.
[Mukhopadhyay 1999] Mukhopadhyay, S.; Kapatral, V.; Xu, W.; Chakrabarty, A.M. Characterization of a Hankๆs type serine/threonine kinase and serine/threonine phosphoprotein phosphatase in Pseudomonas aeruginosa (1999), J. Bacteriol., 181, 6615-6622.
[Solow 1997] Solow, B.; Young, J.C.; Kennelly, P.J. Gene cloning and expression and characterization of a toxin-sensitive protein phosphatase from the methanogenic archaeon Methanosarcina thermophila TM-1 (1997), J. Bacteriol., 179, 5072-5075.
[Kutuzov 1998] Kutuzov, M.A.; Evans, D.E.; Andreeva, A.V. Expression and characterization of PP7, a novel plant protein Ser/Thr phosphatase distantly related to RdgC/PPEF and PP5 (1998), FEBS Lett., 440, 147-152.
[Dobson 1999] Dobson, S.; May, T.; Berriman, M.; Del Vecchio, C.; Fairlamb, A.H.; Chakrabarti, D.; Barik, S. Characterization of protein Ser/Thr phosphatases of the malaria parasite, Plasmodium falciparum: inhibition of the parasitic calcineurin by cyclophilin-cyclosporin complex (1999), Mol. Biochem. Parasitol., 99, 167-181.
[Szoor 2001] Szoor, B.; Gross, S.; Alphey, L. Biochemical characterization of recombinant Drosophila type 1 serine/threonine protein phosphatase (PP1c) produced in Pichia pastoris (2001), Arch. Biochem. Biophys., 396, 213-218.
[Andreeva 2001a] Andreeva, A.V.; Solov'eva, O.V.; Kakuev, D.L.; Kutuzov, M.A. Purification of plant protein phosphatase PP7 and evidence for its redox regulation (2001), Arch. Biochem. Biophys., 396, 65-70.
[Andrioli 2003] Andrioli, L.P.; Zaini, P.A.; Viviani, W.; Da Silva, A.M. Dictyostelium discoideum protein phosphatase-1 catalytic subunit exhibits distinct biochemical properties (2003), Biochem. J., 373, 703-711.
[Price 2000] Price, N.E.; Mumby, M.C. Effects of regulatory subunits on the kinetics of protein phosphatase 2A (2000), Biochemistry, 39, 11312-11318.
[Stubbs 2001] Stubbs, M.D.; Tran, H.T.; Atwell, A.J.; Smith, C.S.; Olson, D.; Moorhead, G.B. Purification and properties of Arabidopsis thaliana type 1 protein phosphatase (PP1) (2001), Biochim. Biophys. Acta, 1550, 52-63.
[Swiatek 2000] Swiatek, W.; Sugajska, E.; Lankiewicz, L.; Hemmings, B.A.; Zolnierowicz, S. Biochemical characterization of recombinant subunits of type 2A protein phosphatase overexpressed in Pichia pastoris (2000), Eur. J. Biochem., 267, 5209-5216.
[Zabrocki 2002] Zabrocki, P.; Swiatek, W.; Sugajska, E.; Thevelein, J.M.; Wera, S.; Zolnierowicz, S. The Saccharomyces cerevisiae type 2A protein phosphatase Pph22p is biochemically different from mammalian PP2A (2002), Eur. J. Biochem., 269, 3372-3382.
[Nakai 1974] Nakai, C.; Thomas, J.A. Properties of a phosphoprotein phosphatase from bovine heart with activity on glycogen synthase, phosphorylase, and histone (1974), J. Biol. Chem., 249, 6459-6467.
[Douglas 2001] Douglas, P.; Moorhead, G.B.G.; Ye, R.; Lees-Miller, S.P. Protein phosphatases regulate DNA-dependent protein kinase activity (2001), J. Biol. Chem., 276, 18992-18998.
[Peters 2002] Peters, M.A.; Jackson, D.C.; Crabb, B.S.; Browning, G.F. Chicken anemia virus VP2 is a novel dual specificity protein phosphatase (2002), J. Biol. Chem., 277, 39566-39573.
[Takezawa 2003] Takezawa, D. Characterization of a novel plant PP2C-like protein Ser/Thr phosphatase as a calmodulin-binding protein (2003), J. Biol. Chem., 278, 38076-38083.
[Hallaway 2000] Hallaway, B.J.; O'Kane, D.J. Chemiluminescence assay of serum alkaline phosphatase and phosphoprotein phosphatases (2000), Methods Enzymol., 305, 391-401.
[Cheng 2001] Cheng, L.Y.; Wang, J.Z.; Gong, C.X.; Pei, J.J.; Zaidi, T.; Grundke-Iqbal, I.; Iqbal, K. Multiple forms of phosphatase from human brain: isolation and partial characterization of affi-gel blue nonbinding phosphatase activities (2001), Neurochem. Res., 26, 425-438.
[Dong 2001] Dong, L.; Ermolova, N.V.; Chollet, R. Partial purification and biochemical characterization of a heteromeric protein phosphatase 2A holoenzyme from maize (Zea mays L.) leaves that dephosphorylates C4 phosophoenolpyruvate carboxylase (2001), Planta, 213, 379-389.
[Kloeker 2003] Kloeker, S.; Reed, R.; McConnell, J.L.; Chang, D.; Tran, K.; Westphal, R.S.; Law, B.K.; Colbran, R.J.; Kamoun, M.; Campbell, K.S.; Wadzinski, B.E. Parallel purification of three catalytic subunits of the protein serine/threonine phosphatase 2A family (PP2A(C), PP4(C), and PP6(C)) and analysis of the interaction of PP2A(C) with alpha4 protein (2003), Protein Expr. Purif., 31, 19-33.
[Cohen 2004] Cohen, P.T.W Overview of protein serine/threonine phosphatases (2004), Topics in Current Genetics (Arino, J. , Alexander, D. R. Eds. ) Springer, 5, 1-20.
[Shankar 1995] Shankar, S.; Kavanaugh-Black, A.; Kamath, S.; Chakrabarty, A.M. Characterization of a phosphoprotein phosphatase for the phosphorylated form of nucleoside-diphosphate kinase from Pseudomonas aeruginosa (1995), J. Biol. Chem., 270, 28246-28250.
[Hall 2006] Hall, D.D.; Feekes, J.A.; Arachchige Don, A.S.; Shi, M.; Hamid, J.; Chen, L.; Strack, S.; Zamponi, G.W.; Horne, M.C.; Hell, J.W. Binding of protein phosphatase 2A to the L-type calcium channel Cav1.2 next to Ser1928, its main PKA site, is critical for Ser1928 dephosphorylation (2006), Biochemistry, 45, 3448-3459.
[Zhang 2005a] Zhang, X.; Wu, J.; Lei, Y.; Fang, L.; Willis, W.D. Protein phosphatase modulates the phosphorylation of spinal cord NMDA receptors in rats following intradermal injection of capsaicin (2005), Brain Res. Mol. Brain Res., 138, 264-272.
[Gallego 2005] Gallego, M.; Virshup, D.M. Protein serine/threonine phosphatases: life, death, and sleeping (2005), Curr. Opin. Cell Biol., 17, 197-202.
[Cohen 2005] Cohen, P.T.; Philp, A.; Vazquez-Martin, C. Protein phosphatase 4 - from obscurity to vital functions (2005), FEBS Lett., 579, 3278-3286.
[Hatori 2004] Hatori, H.; Zenkoh, T.; Kobayashi, M.; Ohtsu, Y.; Shigematsu, N.; Setoi, H.; Hino, M.; Handa, H. FR225659-binding proteins: identification as serine/threonine protein phosphatase PP1 and PP2A using high-performance affinity beads (2004), J. Antibiot., 57, 456-461.
[Li 2005] Li, R.; Potters, M.B.; Shi, L.; Kennelly, P.J. The protein phosphatases of Synechocystis sp. strain PCC 6803: open reading frames sll1033 and sll1387 encode enzymes that exhibit both protein-serine and protein-tyrosine phosphatase activity in vitro (2005), J. Bacteriol., 187, 5877-5884.
[Gibbons 2005] Gibbons, J.A.; Weiser, D.C.; Shenolikar, S. Importance of a surface hydrophobic pocket on protein phosphatase-1 catalytic subunit in recognizing cellular regulators (2005), J. Biol. Chem., 280, 15903-15911.
[Kray 2005] Kray, A.E.; Carter, R.S.; Pennington, K.N.; Gomez, R.J.; Sanders, L.E.; Llanes, J.M.; Khan, W.N.; Ballard, D.W.; Wadzinski, B.E. Positive regulation of IkappaB kinase signaling by protein serine/threonine phosphatase 2A (2005), J. Biol. Chem., 280, 35974-35982.
[Lai 2005] Lai, S.M.; Le Moual, H. PrpZ, a Salmonella enterica serovar typhi serine/threonine protein phosphatase 2C with dual substrate specificity (2005), Microbiology, 151, 1159-1167.
[El-Armouche 2006] El-Armouche, A.; Bednorz, A.; Pamminger, T.; Ditz, D.; Didie, M.; Dobrev, D.; Eschenhagen, T. Role of calcineurin and protein phosphatase-2A in the regulation of phosphatase inhibitor-1 in cardiac myocytes (2006), Biochem. Biophys. Res. Commun., 346, 700-706.
[Hrabchak 2007] Hrabchak, C.; Henderson, H.; Varmuza, S. A testis specific isoform of endophilin B1, endophilin B1t, interacts specifically with protein phosphatase-1c gamma2 in mouse testis and is abnormally expressed in PP1c gamma null mice (2007), Biochemistry, 46, 4635-4644.
[Bos 2006] Bos, C.L.; Diks, S.H.; Hardwick, J.C.; Walburg, K.V.; Peppelenbosch, M.P.; Richel, D.J. Protein phosphatase 2A is required for mesalazine-dependent inhibition of Wnt/beta-catenin pathway activity (2006), Carcinogenesis, 27, 2371-2382.
[Terry 2006] Terry, M.; Walker, D.D.; Ferrari, M.B. Protein phosphatase activity is necessary for myofibrillogenesis (2006), Cell Biochem. Biophys., 45, 265-278.
[Azad 2006] Azad, M.A.; Sawa, Y.; Ishikawa, T.; Shibata, H. Purification and characterization of protein phosphatase 2A from petals of the tulip Tulipa gesnerina (2006), J. Biochem. Mol. Biol., 39, 671-676.
[Hurley 2007] Hurley, T.D.; Yang, J.; Zhang, L.; Goodwin, K.D.; Zou, Q.; Cortese, M.; Dunker, A.K.; DePaoli-Roach, A.A. Structural basis for regulation of protein phosphatase 1 by inhibitor-2 (2007), J. Biol. Chem., 282, 28874-28883.
[Ricotta 2008] Ricotta, D.; Hansen, J.; Preiss, C.; Teichert, D.; Hoening, S. Characterization of a protein phosphatase 2A holoenzyme (PP2A) that dephosphorylates the clathrin adaptors AP-1 and AP-2 (2008), J. Biol. Chem., 283, 5510-551.
[Rogers 2006] Rogers, J.P.; Beuscher, A.E.; Flajolet, M.; McAvoy, T.; Nairn, A.C.; Olson, A.J.; Greengard, P. Discovery of protein phosphatase 2C inhibitors by virtual screening (2006), J. Med. Chem., 49, 1658-1667.
[Rivera 2007] Rivera, J.; Abrams, C.; Hernaez, B.; Alcazar, A.; Escribano, J.M.; Dixon, L.; Alonso, C. The MyD116 African swine fever virus homologue interacts with the catalytic subunit of protein phosphatase 1 and activates its phosphatase activity (2007), J. Virol., 81, 2923-2929.
[Shmueli 2006] Shmueli, A.; Gdalyahu, A.; Sapoznik, S.; Sapir, T.; Tsukada, M.; Reiner, O. Site-specific dephosphorylation of doublecortin (DCX) by protein phosphatase 1 (PP1) (2006), Mol. Cell. Neurosci., 32, 15-26.
[Cho 2007] Cho, U.S.; Xu, W. Crystal structure of a protein phosphatase 2A heterotrimeric holoenzyme (2007), Nature, 445, 53-57.
[Foley 2007] Foley, T.D.; Petro, L.A.; Stredny, C.M.; Coppa, T.M. Oxidative inhibition of protein phosphatase 2A activity: role of catalytic subunit disulfides (2007), Neurochem. Res., 32, 1957-1964.
[Buts 2006] Buts, J.P.; Dekeyser, N.; Stilmant, C.; Delem, E.; Smets, F.; Sokal, E. Saccharomyces boulardii produces in rat small intestine a novel protein phosphatase that inhibits Escherichia coli endotoxin by dephosphorylation (2006), Pediatr. Res., 60, 24-29.
[Wang 2008a] Wang, K.; Song, Y.; Chen, D.B.; Zheng, J. Protein phosphatase 3 differentially modulates vascular endothelial growth factor- and fibroblast growth factor 2-stimulated cell proliferation and signaling in ovine fetoplacental artery endothelial cells (2008), Biol. Reprod., 79, 704-710.
[Yi 2008] Yi, K.D.; Simpkins, J.W. Protein phosphatase 1, protein phosphatase 2A, and calcineurin play a role in estrogen-mediated neuroprotection (2008), Endocrinology, 149, 5235-5243.
[Sahin 2008] Sahin, F.; Celik, H.A.; Aydin, H.H.; Oktem, G.; Omay, S.B.; Saydam, G. The interaction between taxoids and serine/threonine protein phosphatase activities during taxan-induced apoptosis of HL 60 leukemic cells (2008), Hematology, 13, 215-223.
[Xie 2009] Xie, X.J.; Huang, W.; Xue, C.Z.; Wei, Q. The nonconserved N-terminus of protein phosphatase 2B confers its properties to protein phosphatase 1 (2009), IUBMB Life, 61, 178-183.
[Jones 2008] Jones, C.; Anderson, S.; Singha, U.K.; Chaudhuri, M. Protein phosphatase 5 is required for Hsp90 function during proteotoxic stresses in Trypanosoma brucei (2008), Parasitol. Res., 102, 835-844.
[Traweger 2008] Traweger, A.; Wiggin, G.; Taylor, L.; Tate, S.A.; Metalnikov, P.; Pawson, T. Protein phosphatase 1 regulates the phosphorylation state of the polarity scaffold Par-3 (2008), Proc. Natl. Acad. Sci. USA, 105, 10402-10407.
[Wang 2008c] Wang, B.; Zhang, P.; Wei, Q. Recent progress on the structure of Ser/Thr protein phosphatases (2008), Sci. China C Life Sci., 51, 487-494.
[Fortwendel 2009] Fortwendel, J.R.; Juvvadi, P.R.; Pinchai, N.; Perfect, B.Z.; Alspaugh, J.A.; Perfect, J.R.; Steinbach, W.J. Differential effects of inhibiting chitin and 1,3-{beta}-D-glucan synthesis in ras and calcineurin mutants of Aspergillus fumigatus (2009), Antimicrob. Agents Chemother., 53, 476-482.
[Luo 2008] Luo, J.; Ma, J.; Yu, D.Y.; Bu, F.; Zhang, W.; Tu, L.H.; Wei, Q. Infusion of FK506, a specific inhibitor of calcineurin, induces potent tau hyperphosphorylation in mouse brain (2008), Brain Res. Bull., 76, 464-468.
[Matta 2008] Matta, C.; Fodor, J.; Szijgyarto, Z.; Juhasz, T.; Gergely, P.; Csernoch, L.; Zakany, R. Cytosolic free Ca2+ concentration exhibits a characteristic temporal pattern during in vitro cartilage differentiation: a possible regulatory role of calcineurin in Ca-signalling of chondrogenic cells (2008), Cell Calcium, 44, 310-323.
[Deng 2009b] Deng, J.; Lv, X.T.; Wu, Q.; Huang, X.N. Ginsenoside Rg(1) inhibits rat left ventricular hypertrophy induced by abdominal aorta coarctation: involvement of calcineurin and mitogen-activated protein kinase signalings (2009), Eur. J. Pharmacol., 608, 42-47.
[Juhasz 2009] Juhasz, T.; Matta, C.; Veress, G.; Nagy, G.; Szijgyarto, Z.; Molnar, Z.; Fodor, J.; Zakany, R.; Gergely, P. Inhibition of calcineurin by cyclosporine A exerts multiple effects on human melanoma cell lines HT168 and WM35 (2009), Int. J. Oncol., 34, 995-1003.
[Hayashi 2009] Hayashi, H.; Campenot, R.B.; Vance, D.E.; Vance, J.E. Protection of neurons from apoptosis by apolipoprotein E-containing lipoproteins does not require lipoprotein uptake and involves activation of phospholipase Cgamma1 and inhibition of calcineurin (2009), J. Biol. Chem., 284, 29605-29613.
[Erdmann 2010] Erdmann, F.; Weiwad, M.; Kilka, S.; Karanik, M.; Paetzel, M.; Baumgrass, R.; Liebscher, J.; Fischer, G. The novel calcineurin inhibitor CN585 has potent immunosuppressive properties in stimulated human T cells (2010), J. Biol. Chem., 285, 1888-1898.
[Smit 2008] Smit, N.P.; Van Rossum, H.H.; Romijn, F.P.; Sellar, K.J.; Breetveld, M.; Gibbs, S.; Van Pelt, J. Calcineurin activity and inhibition in skin and (epi)dermal cell cultures (2008), J. Invest. Dermatol., 128, 1686-1690.
[Tumlin 2009] Tumlin, J.A.; Roberts, B.R.; Kokko, K.E.; El Minshawy, O.; Gooch, J.L. T-cell receptor-stimulated calcineurin activity is inhibited in isolated T cells from transplant patients (2009), J. Pharmacol. Exp. Ther., 330, 602-607.
[Nagane 2010] Nagane, Y.; Suzuki, S.; Suzuki, N.; Utsugisawa, K. Factors associated with response to calcineurin inhibitors in myasthenia gravis (2010), Muscle Nerve, 41, 212-218.
[Baek 2009] Baek, K.H.; Zaslavsky, A.; Lynch, R.C.; Britt, C.; Okada, Y.; Siarey, R.J.; Lensch, M.W.; Park, I.H.; Yoon, S.S.; Minami, T.; Korenberg, J.R.; Folkman, J.; Daley, G.Q.; Aird, W.C.; Galdzicki, Z.; Ryeom, S. Downs syndrome suppression of tumour growth and the role of the calcineurin inhibitor DSCR1 (2009), Nature, 459, 1126-1130.
[Kennelly 1993] Kennelly, P.J.; Oxenrider, K.A.; Leng, J.; Cantwell, J.S.; Zhao, N. Identification of a serine/threonine-specific protein phosphatase from the archaebacterium Sulfolobus solfataricus (1993), J. Biol. Chem., 268, 6505-6510.
[Oxenrider 1993] Oxenrider, K.A.; Kennelly, P.J. A protein-serine phosphatase from the halophilic archaeon Haloferax volcanii (1993), Biochem. Biophys. Res. Commun., 194, 1330-1335.
[Mai 1998] Mai, B.; Frey, G.; Swanson, R.V.; Mathur, E.J.; Stetter, K.O. Molecular cloning and functional expression of a protein-serine/threonine phosphatase from the hyperthermophilic archaeon Pyrodictium abyssi TAG11 (1998), J. Bacteriol., 180, 4030-4035.
[Rubiolo 2012] Rubiolo, J.A.; Lopez-Alonso, H.; Alfonso, A.; Vega, F.V.; Vieytes, M.R.; Botana, L.M. Characterization and activity determination of the human protein phosphatase 2A catalytic subunit alpha expressed in insect larvae (2012), Appl. Biochem. Biotechnol., 167, 918-928.
[Zhang 2013] Zhang, M.; Yogesha, S.D.; Mayfield, J.E.; Gill, G.N.; Zhang, Y. Viewing serine/threonine protein phosphatases through the eyes of drug designers (2013), FEBS J., 280, 4739-4760.
[Peti 2013] Peti, W.; Nairn, A.C.; Page, R. Structural basis for protein phosphatase 1 regulation and specificity (2013), FEBS J., 280, 596-611.
[Sents 2013] Sents, W.; Ivanova, E.; Lambrecht, C.; Haesen, D.; Janssens, V. The biogenesis of active protein phosphatase 2A holoenzymes: a tightly regulated process creating phosphatase specificity (2013), FEBS J., 280, 644-661.
[Haeseleer 2013] Haeseleer, F.; Sokal, I.; Gregory, F.D.; Lee, A. Protein phosphatase 2A dephosphorylates CaBP4 and regulates CaBP4 function (2013), Invest. Ophthalmol. Vis. Sci., 54, 1214-1226.
[Taira 2013] Taira, J.; Kida, Y.; Kuwano, K.; Higashimoto, Y. Protein phosphatase 2A dephosphorylates phosphoserines in nucleocytoplasmic shuttling and secretion of high mobility group box 1 (2013), J. Biochem., 154, 299-308.
[Kasa 2013] Kasa, A.; Czikora, I.; Verin, A.D.; Gergely, P.; Csortos, C. Protein phosphatase 2A activity is required for functional adherent junctions in endothelial cells (2013), Microvasc. Res., 89, 86-94.
[Uhrig 2013] Uhrig, R.G.; Labandera, A.M.; Moorhead, G.B. Arabidopsis PPP family of serine/threonine protein phosphatases: many targets but few engines (2013), Trends Plant Sci., 18, 505-513.
[Peti 2015] Peti, W.; Page, R. Strategies to make protein serine/threonine (PP1, calcineurin) and tyrosine phosphatases (PTP1B) druggable Achieving specificity by targeting substrate and regulatory protein interaction sites (2015), Bioorg. Med. Chem., 23, 2781-2785 .
[Rajagopalan 2018] Rajagopalan, K.; Dworkin, J. Identification and biochemical characterization of a novel protein phosphatase 2C-like Ser/Thr phosphatase in Escherichia coli (2018), J. Bacteriol., 200, e00225-18 .
[Heijman 2017] Heijman, J.; Ghezelbash, S.; Wehrens, X.H.T.; Dobrev, D. Serine/threonine phosphatases in atrial fibrillation (2017), J. Mol. Cell. Cardiol., 103, 110-120 .
[Chen 2016b] Chen, E.; Choy, M.S.; Petrenyi, K.; Konya, Z.; Erdoedi, F.; Dombradi, V.; Peti, W.; Page, R. Molecular insights into the fungus-specific serine/threonine protein phosphatase Z1 in Candida albicans (2016), mBio, 7, e00872-16 .
[Hoffman 2017] Hoffman, A.; Taleski, G.; Sontag, E. The protein serine/threonine phosphatases PP2A, PP1 and calcineurin A triple threat in the regulation of the neuronal cytoskeleton (2017), Mol. Cell. Neurosci., 84, 119-131 .